Regulon: qorR regulon
Species: Corynebacterium glutamicum ATCC 13032
Database: Abasy Atlas
Regulator gene: cg1552

Repressed targets (2):
- qorR (cg1552), transcriptional regulator: strong evidence
- cg1553, nucleoside-diphosphate-sugar epimerase: strong evidence
